Organism: Pseudomonas aeruginosa PAO1
Location: Cytoplasmic Membrane
General function: transmembrane transport

Protein: hypothetical protein (PA3402)